Regulon: LtbR regulon
Species: Bifidobacterium adolescentis ATCC 15703
Database: RegPrecise 3
Biological process: Leucine biosynthesis
Regulator family: IclR
Regulator locus tag: BAD_0178
Regulog: LtbR - Bifidobacteriaceae
Regulator type: Transcription factor
Regulation mode: repressor
Size: 3 genes in 2 operons
Method: comparative genomics reconstruction; positions are relative to the first gene's start codon

Regulated operons:
Operon leuC-leuD
  Site: CATCTCACATATTGAAATG at -302 (score 6.1)
  leuC (BAD_0179): 3-isopropylmalate dehydratase large subunit (EC 4.2.1.33)
  leuD (BAD_0180): 3-isopropylmalate dehydratase small subunit (EC 4.2.1.33)
Operon ltbR
  Site: CATTTCAATATGTGAGATG at -33 (score 6.1)
  ltbR (BAD_0178): Leucine biosynthesis transcriptional regulator LtbR, IclR family
